pyralene
Rattus norvegicus, Comparative Toxicogenomics Database, MeSH C013226

Pyralene results in increased activity of protein:
- Cyp1a1, Cyp2b1 (PMID 16439096)

Pyralene results in increased expression of mRNA:
- Cyp1a1, Cyp2b1 (PMID 16439096)

Pyralene results in decreased expression of mRNA:
- Hsd17b3 (PMID 16439096)
